OR2T2 (olfactory receptor, family 2, subfamily T, member 2)
Signalling relations curated in SPIKE. Organism: Homo sapiens.

- Member of: Olfactory receptors-F2 (family)